MNXR179061: TRANS-RXNBWI-115388.ce

Reaction: Fructose [side 1] = Fructose [side 2]
Mass and charge balanced. Transport between compartments.
Compounds:
- Fructose (MNXM729626; seedM:cpd19015)

The same reaction in each source database:
- ModelSEED rxn29877 (TRANS-RXNBWI-115388.ce): Fructose [outside] = Fructose [inside]
